styrene oxide
Mugil cephalus, Comparative Toxicogenomics Database, MeSH C013690

Interactions in context:
- EPHX1 protein results in increased hydrolysis of styrene oxide (PMID 17151961)
